# The 4 TMS DUF456 Domain (DUF456) Family (TC 9.B.234)

Transporter Classification Database family. Class 9: Incompletely Characterized Transport Systems; subclass 9.B: Putative transport proteins. 3 transport systems.

9.B.234.1.1  Protein containing a DUF456 domain of 160 aas and 4 TMSs.
Example: DUF456 protein of Halorubrum distributum
Protein: M0F813 - Uncharacterized protein - Halorubrum distributum JCM 10118 - 4 TMS

9.B.234.1.2  DUF456 domain-containing protein of 159 aas and 4 TMSs.
Example: DUF456 protein of Oceanithermus profundus
Protein: E4UAF4 - Uncharacterized protein - Oceanithermus profundus (strain DSM 14977 / NBRC 100410 / VKM B-2274 / 506) - 4 TMS

9.B.234.1.3  DUF456 protein of 158 aas and 4 TMSs.
Example: DUF456 protein of Nocardia farcinica
Protein: Q5YNM5 - Uncharacterized protein - Nocardia farcinica (strain IFM 10152) - 4 TMS